Pathway figure: Uncovering incontinentia pigmenti: From DNA sequence to pathophysiology
Paper: Uncovering incontinentia pigmenti: From DNA sequence to pathophysiology. Kang Nien How, et al. Front Pediatr. 2022;10:900606. PMC9485571, F1
Text mining of the figure suggests these Homo sapiens genes: IKBKG, RELA, IL1A, IL1B
Text mining of the figure suggests these Mus musculus genes: Ikbkg, Rela, Il1a

Caption: IKBKG/NF-κB pathophysiology in incontinentia pigmenti. The IKBKG gene is required for activation of the nuclear factor-kappa B (NF-κB) signaling pathway. Under non-stimulated conditions, NF-κB remained inactive in the cytoplasm through association with NEMO/IKKgamma (encoded by IKBKG). Phosphorylation of inhibitor NF-κB (IκB) proteins by the IKK complex results in their proteosomal degradation and subsequent release of NF-κB dimer (composed of p50 and relA subunits). Most affected individuals with IP carry a common pathogenic variant on the IKBKG gene with exon 4–10 deletion which caused inactivation of the NF-κB signaling pathway. IKBKG-deficient keratinocytes are susceptible to apoptosis/necrosis due to the loss of protection against cell death. DAMPS and ‘find me' signals (ATP/UTP, S1P, LPC, TGFβ) are released and serve as activating signals which stimulate immune-inflammatory responses. Monocytes, macrophages, T cells, and NK cells have been shown to release cytokines (IL-1α, IL-1β, TNF-α, IFN-γ, Lymphotactin) and chemokines (RANTES, MIP-1α, MIP-1β, MIP-2, MCP-1, Eotaxin), leading to the recruitment of eosinophils. Recruited eosinophils undergo degranulation to release proteases that aid in degrading adhesions between keratinocytes. This results in spongiosis and blister formation which can be observed frequently in the first stage of clinical manifestation in IP patients. Besides the major presentation of skin conditions, IP patients have often reported manifesting CNS and ocular abnormalities. NF-κB-deficient endothelial cells and other cells throughout the body have overexpression of chemotactic factors, leading to eosinophilia, which triggers extensive inflammation. Endothelial inflammation will result in vaso-occlusion and ischemia, contributing to the retinal and neurologic manifestation.
